A KEGG ortholog group

Functional classification:
* KEGG Orthology (KO) > Brite Hierarchies > Protein families: signaling and cellular processes > Secretion system
* Secretion system > Type IV secretion system > Conjugal transfer pilus assembly protein

Name of this ortholog: conjugative transfer pilus assembly protein TraH
KEGG ortholog K12072
Symbol: traH

Cross-references:
* TC: 3.A.7.11.1

References:
* Hamilton HL et al. Neisseria gonorrhoeae secretes chromosomal DNA via a novel type IV secretion system. Mol Microbiol 55:1704-21 (2005) doi:10.1111/j.1365-2958.2005.04521.x
